# Metabolism and Physiological Effects of Indoxyl glucoside (indican) (SMP0124742, PW126230)

Organism: Homo sapiens
Category: Metabolite Pathway / Metabolic

## Description
Indoxyl glucoside (indican) is an indole compound that is formed through gut microbial metabolism from dietary tryptophan and a sulfation reaction in liver hepatic cells. After being transported into gut microbes, tryptophan undergoes a reaction with the enzyme tryptophanase to form indole. Indole that is produced from the gut microbes then enters systemic circulation. Following this absorption, indole is transported to the liver where it forms 3-hydroxyindole (indoxyl or indican) in a reaction catalysed by the cytochrome P450 2E1 enzyme. Indican, when oxidized, turns blue. Ultimately this compound undergoes sulfation or glucuronidation as a normal xenobiotic metabolite before being excreted by the kidneys. It is a uremic toxin as identified by the European Uremic Toxin Working Group and accumulates in the presence of Lactobacillus bacteria in the gut. It is found in individuals affected by the blue diaper syndrome (a rare, autosomal recessive metabolic disorder characterized in infants by bluish urine-stained diapers), the patients exhibit a defect in tryptophan metabolism, leading to an increase in indican synthesis. Indican is then excreted into the urine and from there into the diaper where, upon exposure to air, it is converted to indigo blue dye due to oxidation by atmospheric oxygen. An increased urinary excretion of indican is seen in Hartnup disease from the bacterial degradation of unabsorbed tryptophan. Hartnup disease is an autosomal recessive metabolic disorder affecting the absorption of nonpolar amino acids (particularly tryptophan), which leads to excessive bacterial fermentation of tryptophan (to indole) in the gut. It exerts toxic effects when it forms indoxyl sulfate. As such, it reduces Erythropoetin production which ultimately results in renal anemia. It is also shown to cause vascular calcification and disrupt the electron transport chain and oxidative phosphorylation causing muscle atrophy.

## Proteins
Cytochrome P450 2E1 (CYP2E1, P05181); Low affinity tryptophan permease; Tryptophanase

## Genes in the diagram
tnaB, acrE

## Compounds and other labels in the diagram
Ammonia; Indole; L-Tryptophan; Protein; Pyruvate; Water

## References
PMID 6785555, PMID 22626821, PMID 19967017, PMID 30205954, PMID 32290429, PMID 23973224, PMID 22079545, PMID 32932981, PMID 9058590, PMID 9918138, PMID 3782137, PMID 6268608, PMID 2502187, PMID 7686882, PMID 2022620, PMID 9278503